An enzyme

[Reaction]
- This enzyme specifically removes a 32-amino acid peptide from the C-terminus of the precursor of the large subunit of hydrogenase 3 in Escherichia coli by cleavage at the C-terminal side of Arg537.

Name of this enzyme: HycI peptidase
EC 3.4.23.51
Class: Hydrolases > Acting on peptide bonds (peptidases) > Aspartic endopeptidases
Also called: HycI; HycE processing protein

[Comment]
- The reaction requires nickel to be bound to the precursor of the large subunit of hydrogenase 3. The endopeptidase uses the metal in the large subunit of [NiFe]-hydrogenases as a recognition motif [1]. In peptidase family A31.

[Orthologs]
- hydrogenase 3 maturation protease (hycI, K08315): E. coli hycI

[History]
- EC 3.4.23.51 created 2009

[References]
- Theodoratou E et al. Nickel serves as a substrate recognition motif for the endopeptidase involved in  hydrogenase maturation. Eur J Biochem 267:1995-9 (2000) PMID:10727938
- Yang F et al. Solution structure and backbone dynamics of an endopeptidase HycI from Escherichia coli: implications for mechanism of the [NiFe] hydrogenase maturation. J Biol Chem 282:3856-63 (2007) PMID:17150961
